Testosterone
organism not stated, Comparative Toxicogenomics Database, MeSH D013739

Testosterone results in increased activity of protein:
- EGFR, MAPK1, MAPK3, SRC (PMID 20403869)
- AR (PMID 15956332)

Testosterone results in increased expression of protein:
- CASP3, CASP8 (PMID 16845445)
- GH1, IGF1 (PMID 21084444)

Testosterone results in increased expression of mRNA:
- CASP3, CASP8 (PMID 16845445)

Testosterone results in decreased secretion of protein:
- FSHB, LHB (PMID 15535423)

Testosterone results in increased susceptibility to protein modified form:
- AGT (PMID 22539767)

Testosterone binds to protein:
- AR (PMID 21036700)

Testosterone affects the expression of mRNA:
- GFAP (PMID 10987130)

Testosterone results in decreased expression of protein:
- GNRH1 (PMID 14566423)

Interactions in context:
- [PRKACA protein mutant form co-treated with Testosterone] results in decreased expression of AKAP12 mRNA (PMID 18535249)
- Testosterone inhibits the reaction [AKR1B10 protein results in increased reduction of 4-(N-methyl-N-nitrosamino)-1-(3-pyridyl)-1-butanone] (PMID 28257955)
- Testosterone inhibits the reaction [AKR1C2 protein results in increased reduction of 4-(N-methyl-N-nitrosamino)-1-(3-pyridyl)-1-butanone] (PMID 28257955)
- AKR1C3 protein results in increased activity of Testosterone (PMID 19320734)
- Testosterone inhibits the reaction [AKR1C4 protein results in increased reduction of 4-(N-methyl-N-nitrosamino)-1-(3-pyridyl)-1-butanone] (PMID 28257955)
- AR protein affects the reaction [Testosterone results in decreased activity of [KCNJ3 protein binds to KCNJ6 protein]] (PMID 17021048)
- bicalutamide inhibits the reaction [Testosterone binds to AR protein] (PMID 21036700)
- Testosterone binds to and results in increased activity of AR protein (PMID 17189428)
- [PRKACA protein mutant form co-treated with Testosterone] results in increased expression of AREG mRNA (PMID 18535249)
- [PRKACA protein mutant form co-treated with Testosterone] results in increased expression of CA2 mRNA (PMID 18535249)
- FADD protein promotes the reaction [Testosterone results in increased expression of CASP8] (PMID 16845445)
- [PRKACA protein mutant form co-treated with Testosterone] results in decreased expression of CAV1 mRNA (PMID 18535249)
- [PRKACA protein mutant form co-treated with Testosterone] results in decreased expression of CAV2 mRNA (PMID 18535249)
- [CGB3 protein co-treated with LHB protein] results in increased abundance of Testosterone (PMID 16230788)
- Troglitazone inhibits the reaction [[CGB3 protein co-treated with LHB protein] results in increased abundance of Testosterone] (PMID 16230788)
- CYP11A1 protein affects the chemical synthesis of Testosterone (PMID 22564900)
- [PRKACA protein mutant form co-treated with Testosterone] results in increased expression of CYP11A1 mRNA (PMID 18535249)
- CYP19A1 protein results in increased hydroxylation of Testosterone (PMID 9435150)
- CYP19A1 protein results in increased metabolism of Testosterone (PMID 21273442)
- FSHB protein promotes the reaction [[PRKACA protein mutant form co-treated with Testosterone] results in increased expression of CYP19A1 mRNA] (PMID 18535249)
- [PRKACA protein mutant form co-treated with Testosterone] results in increased expression of CYP19A1 mRNA (PMID 18535249)
- CYP2A5 results in increased metabolism of Testosterone (PMID 21252290)
- [CYP3A4 protein mutant form co-treated with cumene hydroperoxide] results in increased metabolism of Testosterone (PMID 16987939)
- CYP3A4 protein mutant form results in increased metabolism of Testosterone (PMID 16987939)
- CYP3A4 protein results in increased hydroxylation of Testosterone (PMID 21964476)
- CYP3A4 protein results in increased metabolism of Testosterone (PMID 11231118)
- Dexamethasone promotes the reaction [CYP3A4 protein results in increased hydroxylation of Testosterone] (PMID 21964476)
- Ketoconazole inhibits the reaction [CYP3A4 protein results in increased hydroxylation of Testosterone] (PMID 21964476)
- Testosterone affects the reaction [CYP3A4 protein affects the chemical synthesis of 1-hydroxypyrene] (PMID 15910734)
- Testosterone affects the reaction [CYP3A4 protein affects the metabolism of pyrene] (PMID 15910734)
- FSHB protein promotes the reaction [[PRKACA protein mutant form co-treated with Testosterone] results in increased expression of LHCGR mRNA] (PMID 18535249)
- [Testosterone results in decreased expression of GNRH1 protein] which results in decreased expression of LHB protein (PMID 14566423)
- [[Testosterone results in decreased expression of GNRH1 protein] which results in decreased expression of LHB protein] which results in decreased abundance of Testosterone (PMID 14566423)
- HSD17B2 protein results in increased metabolism of Testosterone (PMID 21972996)
- HSD3B1 protein affects the chemical synthesis of Testosterone (PMID 22564900)
- [PRKACA protein mutant form co-treated with Testosterone] results in increased expression of HSD3B1 mRNA (PMID 18535249)
- [PRKACA protein mutant form co-treated with Testosterone] results in increased expression of INHA mRNA (PMID 18535249)
- [PRKACA protein mutant form co-treated with Testosterone] results in increased expression of INHBA mRNA (PMID 18535249)
- LHB affects the secretion of Testosterone (PMID 20164437)
- LHB protein results in increased chemical synthesis of Testosterone (PMID 1095296)
- [PRKACA protein mutant form co-treated with Testosterone] results in increased expression of LHCGR mRNA (PMID 18535249)
- [PRKACA protein mutant form co-treated with Testosterone] results in increased expression of PDE4B mRNA (PMID 18535249)
- N-(2-(4-bromocinnamylamino)ethyl)-5-isoquinolinesulfonamide inhibits the reaction [[PRKACA protein mutant form co-treated with Testosterone] results in increased chemical synthesis of Progesterone] (PMID 18535249)
- [PRKACA protein mutant form co-treated with Testosterone] results in increased chemical synthesis of Estradiol (PMID 18535249)
- [PRKACA protein mutant form co-treated with Testosterone] results in increased chemical synthesis of Progesterone (PMID 18535249)
- [PRKACA protein mutant form co-treated with Testosterone] results in increased expression of SGK1 mRNA (PMID 18535249)
- [PRKACA protein mutant form co-treated with Testosterone] results in increased expression of SNAP25 mRNA (PMID 18535249)
- [PRKACA protein mutant form co-treated with Testosterone] results in increased expression of STAR mRNA (PMID 18535249)
- SRD5A1 protein results in increased metabolism of Testosterone (PMID 21688280)
- STAR protein affects the chemical synthesis of Testosterone (PMID 22564900)

Effects on cell and tissue processes:
- FADD protein promotes the reaction [Testosterone results in increased apoptotic process], in Bone Marrow Cells, Macrophages (PMID 16845445)
- Testosterone results in increased apoptotic process, in Bone Marrow Cells, Macrophages (PMID 16845445)
- Testosterone results in increased calcium-mediated signaling, in Sertoli Cells (PMID 20403869)
- Testosterone affects cell death, in Central Nervous System (PMID 19207822)
- alpha-naphthoflavone inhibits the reaction [[Testosterone co-treated with LEP protein] results in increased cell population proliferation], in MCF-7 Cells (PMID 28571770)
- N-(2-cyclohexyloxy-4-nitrophenyl)methanesulfonamide inhibits the reaction [[Testosterone co-treated with LEP protein] results in increased cell population proliferation], in MCF-7 Cells (PMID 28571770)
- [Patulin results in decreased cell population proliferation] which results in decreased abundance of Testosterone (PMID 24995434)
- [Testosterone co-treated with LEP protein] results in increased cell population proliferation, in MCF-7 Cells (PMID 28571770)
- [[[Testosterone results in decreased expression of GNRH1 protein] which results in decreased expression of LHB protein] which results in decreased abundance of Testosterone] which results in decreased spermatogenesis, in Testis (PMID 14566423)
- Testosterone results in increased spermatogenesis, in Testis (PMID 1095296)
- Testosterone results in increased spermatogenesis, in Seminiferous Tubules (PMID 9813187)
